A pathway in Mus musculus.

How the pathway is wired (the order is not curated; it follows the arrows of the diagram):
1. D-Glucose -> Sorbitol (promoted by Akr1b3 (Akr1b1))
2. D-Glucose -> glycolysis (dashed line)
3. Sorbitol -> D-Fructose (promoted by Sord)
4. D-Fructose -> Fructose 1-phosphate (promoted by Khk)
5. Fructose 1-phosphate -> Dihydroxyacetone phosphate
6. Fructose 1-phosphate -> Glyceraldehyde (promoted by Aldob)
7. Dihydroxyacetone phosphate -> D-Glyceraldehyde 3-phosphate
8. D-Glyceraldehyde 3-phosphate -> glycolysis (dashed line)
9. Glyceraldehyde -> D-Glyceraldehyde 3-phosphate

Members (4): Khk, Aldob, Akr1b1, Sord

Compounds: Sorbitol, D-Glucose, D-Fructose, Dihydroxyacetone phosphate, Glyceraldehyde, Fructose 1-phosphate, D-Glyceraldehyde 3-phosphate

This is the pathway: Polyol pathway
Mus musculus pathway, WikiPathways WP1265
This pathway was inferred from Homo sapiens pathway WP690(r29659)] with a 100% conversion rate.
Classified as: glucose utilization pathway

When glucose is unused, it is metabolized via the polyol pathway. This pathway consists of two main enzymatic steps. First, glucose is reduced to sorbitol by aldose reductase. In this step, NADPH is oxidized to NADP+. The next step is the oxidation of sorbitol to D-fructose by sorbitol dehydrogenase.
Fructose can then be phosphorylated by fructokinase and subsequently be metabolized via dihydroxyacetone phosphate or glyceraldehyde to D-glyceraldehyde 3-phosphate, which can be used as a substrate in the process of glycolysis.
The sorbitol pathway plays a role in diabetic renal complications because aldose reductase metabolizes the excess of glucose to toxic metabolites that induce hyperfiltration and glomerular dysfunction.

References:
- Tolan DR (1995) Molecular basis of hereditary fructose intolerance: mutations and polymorphisms in the human aldolase B gene. Hum Mutat. PMID 8535439
- Dunlop M (2000) Aldose reductase and the role of the polyol pathway in diabetic nephropathy. Kidney Int Suppl. PMID 10997684
- Brownlee M (2001) Biochemistry and molecular cell biology of diabetic complications. Nature. PMID 11742414